MAP1LC3B
Type: protein
Organism: Homo sapiens
Identifier: Q9GZQ8
Protein name: Microtubule-associated protein 1 light chain 3 beta

Targets:
1. MAP1LC3B up-regulates Autophagosome_formation (phenotype) (indirect). PMID 20921139
2. MAP1LC3B up-regulates ATG3 by binding. PMID 22170151
3. MAP1LC3B up-regulates SQSTM1 by binding. PMID 19250911, PMID 17580304
4. MAP1LC3B down-regulates NBR1 by binding. PMID 19250911